Pathway figure: Histidine biosynthetic pathway
Paper: Biosynthesis of Histidine. MALCOLM E. WINKLER, et al. EcoSal Plus. ;3(2):10.1128/ecosalplus.3.6.1.9. PMC4251894, F1
Candidate Homo sapiens genes, from OCR of the figure and alias matching: UBR5, PRNP, HAL, AKR1B10, PTPN5

Caption: Histidine biosynthetic pathway. The steps in the pathway are described in the text, and the enzymes that catalyze the reactions are listed in . When the enzymes are bifunctional (C) indicates that the carboxyl terminal is performing the reaction and (N) indicates that the amino terminal is performing the reaction.
